FMN - Chloroflexia
Chloroflexia, RegPrecise 3

Biological process: Riboflavin biosynthesis
Effector: Flavin mononucleotide
Regulator family: RF00050
Regulator type: RNA regulatory element
Genomes: Herpetosiphon aurantiacus ATCC 23779 (2 genes); Chloroflexus aggregans DSM 9485 (6 genes); Roseiflexus sp. RS-1 (4 genes); Roseiflexus castenholzii DSM 13941 (2 genes); Chloroflexus sp. Y-400-fl (6 genes)

Regulated gene orthologs, most conserved first:
- ribX (Predicted riboflavin ABC transporter, transmembrane component RibX): 5 of 5 genomes (Haur_1578, Cagg_2734, RoseRS_2763, Rcas_2389, Chy400_0882)
- ribY (Predicted riboflavin ABC transporter, substrate-binding component RibY): 5 of 5 genomes (Haur_1579, Cagg_2733, RoseRS_2762, Rcas_2388, Chy400_0883)
- ribE (Riboflavin synthase alpha chain (EC 2.5.1.9)): 3 of 5 genomes (Cagg_2640, RoseRS_0969, Chy400_2371)
- ribD (Diaminohydroxyphosphoribosylaminopyrimidine deaminase (EC 3.5.4.26) / 5-amino-6-(5-phosphoribosylamino)uracil reductase (EC 1.1.1.193)): 2 of 5 genomes (Cagg_2639, Chy400_2370)
- ribH (6,7-dimethyl-8-ribityllumazine synthase (EC 2.5.1.9)): 2 of 5 genomes (Cagg_2642, Chy400_2373)
- ribB (3,4-dihydroxy-2-butanone 4-phosphate synthase (EC 4.1.99.12)): 1 of 5 genomes (Cagg_2641)
- ribBH (3,4-dihydroxy-2-butanone 4-phosphate synthase (EC 4.1.99.12) / 6,7-dimethyl-8-ribityllumazine synthase (EC 2.5.1.9)): 1 of 5 genomes (RoseRS_0970)
- ribBA (3,4-dihydroxy-2-butanone 4-phosphate synthase (EC 4.1.99.12) / GTP cyclohydrolase II (EC 3.5.4.25)): 1 of 5 genomes (Chy400_2372)
